Relations of Homo sapiens ITP(4-) in HumanCyc, through Pathway Commons
The pairs below are inferred automatically from reactions and complexes. Any citations are for those, not for the pair itself.

ITP(4-) is used to produce IDP(3-) [PMID 8995405, 9364474, 10510450, 10681547, 11929769, 12694193 and 2 more]; IMP(2-) [PMID 11278832, 20081199]; phosphonatoenolpyruvate.
ITP(4-) reacts with oxaloacetate(2-).